Complex: Muscle cell-specific SWI/SNF ATP-dependent chromatin remodeling complex, ACTL6B-ARID1A-SMARCA4 variant
Organism: Mus musculus
Complex Portal accession: CPX-1245
Also called: muscle cell-specific SWI/SNF ATP-dependent chromatin remodelling complex; muscle cell-specific mammalian SWI/SNF complex; muscle cell-specific SWI/SNF ATP-dependent chromatin remodeling complex; muscle cell-specific BAF ATP-dependent chromatin remodelling complex; muscle cell-specific SWI/SNF complex; muscle cell-specific SWItch/Sucrose Non-Fermentable complex; muscle cell-specific BAF complex; muscle cell-specific BRG1-associated factors complex; muscle cell-specific BRM-associated factors complex; muscle cell-specific mSWI/SNF complex

An ATP-dependent chromatin remodeling complex which is recruited to promoters and enhancers of target genes in muscle cells and alters chromatin structure. The precise process is undefined but the complex appears to reduce the superhelicity of the promoter region DNA around nucleosomes and may produce short DNA loops that are detached from the the nucleosomes, enabling access to the promoter region for a range of transcription factors and the pre-initiation complex (PIC). The complex also plays a role in double-strand break and nucleotide excision repair mechanisms and in the decatenation of newly replicated sister chromatids, a requirement for proper chromosome segregation during mitosis. Also targeted to chromatin by phosphatidylinositol-4,5-bisphosphate which promotes the complex binding to actin filaments. The complex additionally interacts with a range of nuclear receptors and the vitamin D receptor (Vdr, P48281) via Smarcd subunits. SWI/SNF complexes containing DPF3 are specific to muscle cells where they play an essential role in the development of heart and skeletal muscle cells. Also found in brown adipocytes where they regulate gene-expression of brown fat-selective genes. Acts as transcriptional repressor of neuronal genes in non-neuronal cells by interacting with the REST repressor complex and histone deacetylases (HDACs). In this variant of the complex transcriptional repression is probably driven by the presence of the Arid1a subunit. The SWI/SNF complexes have been reported as consisting of 8 to 14 subunits. It is likely that the two ATPases, Smarca2/Brm (CPX-1244) and Smarca4/Brg1 (this complex) do not co-occur in the same complex. Smarcd1 (Baf60a) and Smarcd2 (Baf60b) also may not co-occur. The following proteins may be associated with SWI/SNF (BAF) complex variants, with one or more from each family present in any given complex: Dpf2/Baf45d (Q61103), Brd9 (Q3UQU0), Ss18 (Q62280), Bcl11a (Q9QYE3), Bcl11b (Q99PV8), Bcl7a (Q9CXE2), Bcl7b (Q921K9), Bcl7c (O08664). Mutations in several subunits affect tissue and developmental processes such as nervous system and cardiac development and maintenance of pluripotency resulting in tumorigenesis or the development of intellectual disorders.

Properties: MW approximately 2 MDa. May contain 2 instances of each subunit as calculated total MW for all subunits is approximately 1 MDa. While the complex is recruited to chromatin by lineage-specific transcription factors it also binds directly to the DNA via several of its subunits, such as Arid1a, Smarcb1 and Smarce1. Smarce1 also has DNA binding-bending activity. Dpf3 specifically binds acetylated histones 3 and 4: H3K14ac, H3K9ac, H4K5ac, H4K8ac, H4K12ac and H4K16ac.

Gene Ontology: regulation of G1/S transition of mitotic cell cycle (GO:2000045); positive regulation of double-strand break repair (GO:2000781); regulation of nucleotide-excision repair (GO:2000819); SWI/SNF complex (GO:0016514); chromatin remodeling (GO:0006338); double-stranded DNA binding (GO:0003690); ATPase activity (GO:0016887); chromatin (GO:0000785); regulation of mitotic metaphase/anaphase transition (GO:0030071); ATP binding (GO:0005524); DNA binding, bending (GO:0008301); phosphatidylinositol-4,5-bisphosphate binding (GO:0005546); positive regulation of cell differentiation (GO:0045597); regulation of transcription from RNA polymerase II promoter (GO:0006357); regulation of G0 to G1 transition (GO:0070316); positive regulation of myoblast differentiation (GO:0045663); ATPase-dependent chromatin remodeler activity (GO:0140658)

Components:
1. Arid1a (AT-rich interactive domain-containing protein 1A, UniProt A2BH40)
2. Smarce1 (SWI/SNF-related matrix-associated actin-dependent regulator of chromatin subfamily E member 1, UniProt O54941)
3. Dpf3 (Zinc finger protein DPF3, UniProt P58269)
4. Actb (Actin, cytoplasmic 1, UniProt P60710)
5. Smarcc1 (SWI/SNF complex subunit SMARCC1, UniProt P97496)
6. Smarca4 (SWI/SNF-related matrix-associated actin-dependent regulator of chromatin subfamily A member 4, UniProt Q3TKT4)
7. Smarcd1 (SWI/SNF-related matrix-associated actin-dependent regulator of chromatin subfamily D member 1, UniProt Q61466)
8. Smarcd3 (SWI/SNF-related matrix-associated actin-dependent regulator of chromatin subfamily D member 3, UniProt Q6P9Z1)
9. Smarcc2 (SWI/SNF complex subunit SMARCC2, UniProt Q6PDG5)
10. Smarcd2 (SWI/SNF-related matrix-associated actin-dependent regulator of chromatin subfamily D member 2, UniProt Q99JR8)
11. Actl6b (Actin-like protein 6B, UniProt Q99MR0)
12. Smarcb1 (SWI/SNF-related matrix-associated actin-dependent regulator of chromatin subfamily B member 1, UniProt Q9Z0H3)

EC: 3.6.4
Evidence: biological system reconstruction evidence based on inference from background scientific knowledge used in manual assertion (ECO:0005547)
References: PMID 11790558, PMID 18809673, PMID 23644491, PMID 11073988, PMID 9843504, PMID 28408647, PMID 10884406, PMID 9845365, PMID 12620226